A KEGG ortholog group

[Functional classification]
KEGG Orthology (KO) > Brite Hierarchies > Protein families: genetic information processing > Chromosome and associated proteins
Chromosome and associated proteins > Prokaryotic type > Chromosome partitioning proteins > Inhibitors of FtsZ assembly

The ortholog described above: septation ring formation regulator
KEGG ortholog K06286
Symbol: ezrA

[Genes in model organisms]
Bacillus subtilis subsp. subtilis 168: ezrA

[Cross-references]
COG: COG4477

[References]
Singh JK et al. A membrane protein, EzrA, regulates assembly dynamics of FtsZ by interacting with the C-terminal tail of FtsZ. Biochemistry 46:11013-22 (2007) doi:10.1021/bi700710j
